Intracellular Networks of the PI3K/AKT and MAPK Pathways for Regulating Toxoplasma gondii-Induced IL-23 and IL-12 Production in Human THP-1 Cells
Intracellular Networks of the PI3K/AKT and MAPK Pathways for Regulating Toxoplasma gondii-Induced IL-23 and IL-12 Production in Human THP-1 Cells. Juan-Hua Quan, et al. PLoS One. 2015;10(11):e0141550. PMC4631599, F9

The PI3K/AKT and MAPK pathways are activated by T. gondii-infection via TLR2 and TLR4. AKT activation differentially modulates ERK1/2, p38 MAPK, and JNK activation; PI3K/AKT inhibition suppresses ERK activation, whereas inhibition of PI3K/AKT results in the induction of p38 MAPK and JNK. Bold lines indicate a positive regulation pathway, and dotted lines indicate the negative regulation pathway of IL-23 and IL-12 production.

Automatic matches of the figure's words to Homo sapiens gene names (unchecked): TLR2, TLR4, PI3
